EC 1.8.3.1: sulfite oxidase (BRENDA) (part 5 of 5)

Xia, Z.; Wu, K.; Zhang, H.; Wu, J.; Wang, M. Sulfite oxidase is essential for timely germination of maize seeds upon sulfite exposure (2015), Plant Mol. Biol. Rep., 33, 448-457 .
Organisms: Zea mays
Protein: SO (C5HG86)
Natural substrates and products: sulfite + O2 + H2O -> sulfate + H2O2
Substrates and products: sulfite + ferricyanide + H+ -> sulfate + reduced ferricyanide
Function: malfunction (silencing of ZmSO could lead to seed germination delay upon sulfite exposure, but not under normal conditions); physiological function (sulfite oxidase plays an important role in sulfite metabolism by catalyzing the physiologically vital oxidation of sulfite to sulfate in plants. Sulfite oxidase is essential for timely germination of maize seeds upon sulfite exposure, seed germination is inhibited by sulfite. Embryonic sulfite oxidase might be essential for timely seed germination upon sulfite exposure in maize)
Expression: up-regulated (enzyme ZmSO is responsive to sulfite stress at the transcriptional level during germination of maize seeds)
Source tissue: leaf; seedling
Variants: unlike the null mutant atso-1, ZmSO-overexpressing transgenic Arabidopsis plants are tolerant to SO2 stress and can effectively rescue the susceptible phenotype of atso-1
pH optimum: 8 (assay at)
Cloning: gene sox, quantitative real-time PCRenzyme expression analysis, recombinant overexpression in Arabidopsis thaliana mutant strain atso-1 by T-DNA insertion, line CS_346908. Enzyme Recombinant expression in maize inbred line Zheng58 immature embryos via transfection with Agrobacterium tumefaciens strain LBA4404 using the 5S promoter of Cauliflower mosaic virus
Application: agriculture (ZmSO might be a promising target for genetic improvement of crops tolerant to acid rain in molecular breeding programs. Sulfite oxidase is essential for timely germination of maize seeds upon sulfite exposure)
Names used: ZmSO

Brychkova, G.; Yarmolinsky, D.; Batushansky, A.; Grishkevich, V.; Khozin-Goldberg, I.; Fait, A.; Amir, R.; Fluhr, R.; Sagi, M. Sulfite oxidase activity is essential for normal sulfur, nitrogen and carbon metabolism in tomato leaves (2015), Plants (Basel), 4, 573-605 .
Organisms: Solanum lycopersicum
Protein: cv. Rheinlands Ruhm
Natural substrates and products: sulfite + O2 + H2O -> sulfate + H2O2
Cofactors: molybdenum cofactor
Metals and ions: Molybdenum (in the molybdenum cofactor)
Function: malfunction (the imbalanced sulfite level resulting from sulfite oxidase impairment confers a metabolic shift towards elevated reduced S-compounds, namely sulfide, S-amino acids (S-AA), Co-A and acetyl-CoA, followed by non-S-AA, nitrogen and carbon metabolite enhancement, including polar lipids. Exposing mutant plants to dark-induced carbon starvation result in a higher degradation of S-compounds, total AA, carbohydrates, polar lipids and total RNA in the mutant plants. Significantly, a failure to balance the carbon backbones is evident in the mutants, indicated by an increase in tricarboxylic acid cycle (TCA) cycle intermediates, whereas a decrease is shown in stressed wild-type plants. Sulfite oxidase deficiency is not necessarily lethal, unless other sulfite network enzymes are down-regulated or the capacity of the sulfite network enzymes in sulfite detoxification is exceeded. Sulfite oxidase mutation affects carbon metabolism in normal and dark-stressed plants. Extended dark stress leads to enhanced degradation of organic nitrogen, elevated ammonium and preference for lower C/N ratio metabolites in the sulfite oxidase mutants as compared with the wild-type plants. Phenotype, detailed overview); physiological function (sulfite oxidase activity is essential for normal sulfur, nitrogen and carbon metabolism in tomato leaves. The enzyme is a key player in protecting plants against exogenous toxic sulfite. And the enzyme activity is essential to cope with rising dark-induced endogenous sulfite levels in tomato plants. The role of sulfite oxidase is not limited to a rescue reaction under elevated sulfite, but sulfite oxidase is a key player in maintaining optimal carbon, nitrogen and sulfur metabolism in tomato plants)
Localisation: peroxisome
Source tissue: leaf

Bender, D.; Tobias Kaczmarek, A.; Niks, D.; Hille, R.; Schwarz, G. Mechanism of nitrite-dependent NO synthesis by human sulfite oxidase (2019), Biochem. J., 476, 1805-1815 .
Organisms: Homo sapiens
Protein: SUOX (P51687)
Natural substrates and products: sulfite + O2 + H2O -> sulfate + H2O2
Substrates and products: nitrite + H2O + porcine ferricytochrome c -> nitric oxide + porcine ferrocytochrome c (the nitrite reduction mechanism involves sulfite oxidation, sulfate release and nitrite coordination at molybdenum with protonation-dependent nitric oxide and molybdenum V release. The highest nitric oxide production occurs between 0.01 and 0.0375 mM sulfite, with a dose-dependent inhibition of nitric oxide formation at higher sulfite concentrations); sulfite + H2O + porcine ferricyanide -> sulfate + porcine ferrocyanide; sulfite + H2O + porcine ferricytochrome c -> sulfate + porcine ferrocytochrome c
Cofactors: heme; molybdenum cofactor
Inhibitors (-): nitrite (nitrite inhibits sulfite-dependent cytochrome c reduction at sulfite concentrations ranging from 0.01 to 0.1 mM)
Localisation: mitochondrion (mitochondrial intermembrane space)
Subunits: homodimer (2 * 45000, SDS-PAGE)
Cloning: expressed in Escherichia coli TP1004 cells
Purification: Ni-NTA column chromatography

Mutus, B. The catalytic mechanism for NO production by the mitochondrial enzyme, sulfite oxidase (2019), Biochem. J., 476, 1955-1956 .
Organisms: Homo sapiens
Natural substrates and products: sulfite + O2 + H2O -> sulfate + H2O2
Substrates and products: nitrite + ferricytochrome c -> nitric oxide + ferrocytochrome c (the enzyme can oxidize sulfite, and direct the electrons to reducing nitrite, to yield nitric oxide in the mitochondria)
Cofactors: heme; molybdenum cofactor
Inhibitors (-): sulfite (competitive inhibitor of nitric oxide production above 0.037 mM)
Localisation: mitochondrion

Oshanova, D.; Kurmanbayeva, A.; Bekturova, A.; Soltabayeva, A.; Nurbekova, Z.; Standing, D.; Dubey, A.K.; Sagi, M. Level of sulfite oxidase activity affects sulfur and carbon metabolism in Arabidopsis (2021), Front. Plant Sci., 12, 690830 .
Organisms: Arabidopsis thaliana
Natural substrates and products: sulfite + O2 + H2O -> sulfate + H2O2
Cofactors: molybdenum cofactor (contains molybdenum)
Function: malfunction (enzyme absence confers reduced biomass accumulation in Arabidopsis plants exposed to carbon starvation. Enzyme impairment leads to a reduced sulfur reduction pathway under sucrose depletion and reduced biomass accumulation in plants grown on excess carbon supply); physiological function (the role of the enzyme is not limited to protection against elevated sulfite toxicity but to maintaining optimal carbon and sulfur metabolism in Arabidopsis plants)
Localisation: peroxisome

Xia, Z.; Xu, Z.; Wei, Y.; Wang, M. Overexpression of the maize sulfite oxidase increases sulfate and GSH levels and enhances drought tolerance in transgenic tobacco (2018), Front. Plant Sci., 9, 298 .
Organisms: Zea mays subsp. mays
Protein: SO (C5HG86) (inbred line Zheng 58)
Natural substrates and products: sulfite + O2 + H2O -> sulfate + H2O2
Function: physiological function (enzyme overexpression improves drought tolerance in tobacco. Enzyme-overexpressing transgenic plants show higher sulfate and glutathione (GSH) levels but lower hydrogen peroxide and malondialdehyde contents under drought stress, indicating that the enzyme confers drought tolerance by enhancing GSH-dependent antioxidant system that scavenges reactive oxygen species and reduces membrane injury. In addition, the transgenic plants exhibit more increased stomatal response than the wild type to water deficit)
Expression: up-regulated (the enzyme is up-regulated markedly by polyethylene glycol-induced water stress (more than 5fold increase of transcription at 15% (w/v) PEG 8000 after 48 h))
Source tissue: embryo (immature embryo); leaf

Bekturova, A.; Oshanova, D.; Tiwari, P.; Nurbekova, Z.; Kurmanbayeva, A.; Soltabayeva, A.; Yarmolinsky, D.; Srivastava, S.; Tureckova, V.; Strnad, M.; Sagi, M. Adenosine 5' phosphosulfate reductase and sulfite oxidase regulate sulfite-induced water loss in Arabidopsis (2021), J. Exp. Bot., 72, 6447-6466 .
Organisms: Arabidopsis thaliana, Arabidopsis thaliana Col-0
Protein: ecotype Col-0 [Arabidopsis thaliana]
Natural substrates and products: sulfite + O2 + H2O -> sulfate + H2O2 [Arabidopsis thaliana, Arabidopsis thaliana Col-0]
Inhibitors (-): tungstate (complete inhibition at 1 mM) [Arabidopsis thaliana]
Function: malfunction (impairment in enzyme activity results in enhanced water consumption) [Arabidopsis thaliana]; physiological function (the enzyme plays an important role in sulfite homeostasis and stomatal closure) [Arabidopsis thaliana]
Source tissue: leaf [Arabidopsis thaliana]

Brumaru, D.; Guerin, E.; Voegeli, A.C.; Eyer, D.; Maitre, M. A compound heterozygote case of isolated sulfite oxidase deficiency (2017), Mol. Genet. Metab. Rep., 12, 99-102 .
Organisms: Homo sapiens
Protein: SUOX (P51687)
Natural substrates and products: sulfite + O2 + H2O -> sulfate + H2O2
Cofactors: heme; molybdenum cofactor
Localisation: mitochondrion
Source tissue: fibroblast
Variants: H61Y/R160G (the mutations are associated with isolated sulfite oxidase deficiency)
Subunits: homodimer (2 * 52000, SDS-PAGE)
Names used: SUOX

Otto, N.; Marelja, Z.; Schoofs, A.; Kranenburg, H.; Bittern, J.; Yildirim, K.; Berh, D.; Bethke, M.; Thomas, S.; Rode, S.; Risse, B.; Jiang, X.; Pankratz, M.; Leimkuehler, S.; Klaembt, C. The sulfite oxidase Shopper controls neuronal activity by regulating glutamate homeostasis in Drosophila ensheathing glia (2018), Nat. Commun., 9, 3514 .
Organisms: Drosophila melanogaster
Natural substrates and products: sulfite + O2 + H2O -> sulfate + H2O2
Cofactors: molybdenum cofactor
Function: malfunction (enzyme knockdown animals move less resulting from a reduced peristalsis efficacy); physiological function (the enzyme is specifically required for larval locomotion control in ensheathing glia to regulate head bending and peristalsis)
Localisation: mitochondrion
Source tissue: olfactory ensheathing cell
Names used: CG7280; Shopper

Caldararu, O.; Feldt, M.; Cioloboc, D.; van Severen, M.C.; Starke, K.; Mata, R.A.; Nordlander, E.; Ryde, U. QM/MM study of the reaction mechanism of sulfite oxidase (2018), Sci. Rep., 8, 4684 .
Organisms: Gallus gallus
Protein: SUOX (P07850)
Natural substrates and products: sulfite + O2 + H2O -> sulfate + H2O2
Cofactors: heme (the enzyme contains a heme group per subunit); molybdenum cofactor (the enzyme contains one molybdenum active site per subunit)
Metals and ions: Iron (contains iron)
Subunits: homodimer

Wu, C.; Kannan, S.; Verma, C.S.; Swaminathan, K.; Wong, S.M. Molecular modeling and interaction between Arabidopsis sulfite oxidase and the GW motif of Turnip crinkle virus coat protein (2020), Virology, 551, 64-74 .
Organisms: Arabidopsis thaliana
Protein: SOX (Q9S850)
Natural substrates and products: sulfite + O2 + H2O -> sulfate + H2O2
Cofactors: heme; molybdenum cofactor
Function: physiological function (the enzyme serves as an anti-viral factor through sequestering Turnip crinkle virus coat protein for binding with Argonaute 1 and confers virus resistance)
Localisation: peroxisome
Source tissue: leaf
Variants: D223A (the mutation abolishes infectivity of Turnip crinkle virus)
Subunits: homodimer (2 * 45000, SDS-PAGE)
Molecular weight: 86000 Da (gel filtration)
Cloning: expressed in Escherichia coli BL21(codon plus) cells
Purification: glutathione-Sepharose resin column chromatography and Superdex 200 gel filtration